SynGO synapse annotation of Slitrk2
GO-CAM causal activity model. Organism: Rattus norvegicus.
Rationale: SLITRK2 was detected, although not enriched, in PSDI and PSDII fractions.. Experimental description: Figure legend Fig. 1. Expression patterns of Slitrk proteins in rat brains.

Annotated activities:
1. activity of Slitrk2 [PMID 23345436]
   occurs in: postsynaptic membrane (part of brain) [PMID 23345436]

Gene products: Slitrk2